D-galactonate degradation in Escherichia coli O17:K52:H18 (strain UMN026 / ExPEC)

Class: Carbohydrate acid metabolism

Sub-pathway: D-glyceraldehyde 3-phosphate and pyruvate from D-galactonate
Step 1 of 3: D-galactonate dehydratase, gene dgoD (ECUMN_4223), UniProt B7NF09, EC 4.2.1.6
  D-galactonate = 2-dehydro-3-deoxy-D-galactonate + H2O [RHEA:18649]
  Cofactors: Mg(2+)
  Function: Catalyzes the dehydration of D-galactonate to 2-keto-3-deoxy-D-galactonate.
  Evidence for the pathway: by sequence model
